ARB1 (SGD:S000000838)
GO-CAM causal activity model. Organism: Saccharomyces cerevisiae S288C.

Annotated activities:
- ARB1 has ATP hydrolysis activity [PMID 16260602]
- ARB1 acts in ribosome biogenesis [PMID 16260602]
- ARB1 acts in ribosomal small subunit export from nucleus [PMID 16260602]
Other statements:
- ARB1 (located in cytoplasm) [PMID 14562095]
- ARB1 (located in nucleus) [PMID 16260602]